H1 (Histone H1 family)
Signalling relations curated in SPIKE. Organism: Homo sapiens.

Family with members: H1-1, H1-5, H1-2, H1-3, H1-4, H1-6
Upstream: CycB-Cdc2 activates (+) H1 by phosphorylation, acting on H1-1 [Hill 2000, PMID 10995232]
Upstream: PRC2 regulates (effect not stated) H1 by methylation, acting on H1-1 [Kuzmichev 2004, PMID 15099518]
Upstream: PRKDC inhibits (-) H1 by phosphorylation, acting on H1-1 [Rosidi 2008, PMID 18250087]
Upstream: PARP1 activates (+) H1, acting on H1-1 [Hakm? 2008, PMID 18927583]
Downstream: H1 activates (+) chromatin condensation by mrna stability [Clausell 2009, PMID 19794910]
Downstream: H1 activates (+) LIG3 by physical interaction [Rosidi 2008, PMID 18250087]
Downstream: H1 inhibits (-) SWI/SNF, acting on PBRM1 [Hill 2000, PMID 10995232]
Downstream: H1 activates (+) the regulation of Damage processing by LIG3 by dephosphorylation, acting on LIG3 [Rosidi 2008, PMID 18250087]
Downstream: H1 activates (+) Damage processing [Rosidi 2008, PMID 18250087]
Interacts with: HP1 (Y2H) [PMID 11336697]; HMGN1 [PMID 4022776]; SIRT1 (IP) [PMID 15469825]